N-acetylmuramate degradation in Staphylococcus haemolyticus (strain JCSC1435)

Class: Amino-sugar metabolism

Member: N-acetylmuramic acid 6-phosphate etherase, gene murQ (SH0742), UniProt Q4L8H4, EC 4.2.1.126
  N-acetyl-D-muramate 6-phosphate + H2O = N-acetyl-D-glucosamine 6-phosphate + (R)-lactate [RHEA:26410]
  Evidence for the pathway: by sequence model
